Complex: Glutamate-cysteine ligase
Species: Rattus norvegicus
Database: CORUM
Synonyms: Gamma-glutamylcysteine synthetase; GCLC-GCLM heterodimer
Purification: cosedimentation in solution
Reference: PMID 1967255

Subunits (2):
- Gclm (glutamate cysteine ligase, modifier subunit): Glutamate--cysteine ligase regulatory subunit
- Gclc (glutamate-cysteine ligase, catalytic subunit): Glutamate--cysteine ligase catalytic subunit
